Organism: Arabidopsis thaliana
Source: PlantGSEA

Genes (205):
CRK10, PLA2A, PAL4, PUB24, AT5G67340, WAKL10, AT5G19875, BGLU27, CRK6, AT3G04210, AT2G34610, WRKY53, PP2CA, AT5G28520, MLO3, ABCG16, MLO6, PROPEP3, AT5G52760, AT2G37440, AT2G24600, SPS2F, AT1G66880, WAK1, LEA4-5,
AT5G13900, FMO GS-OX4, AT4G39830, AT5G48540, GSTU4, TDR1, AT3G50400, AT3G02480, ANNAT7, IGMT4, HCHIB, ACD6, AT1G28190, PAP17, AT1G67920, LACS3, MYB41, MIZ1, AT4G35110, CYP86B1, ACS6, KIN2, AIRP1, AT3G18250, AT5G15190,
AT4G17280, AT1G49000, AT4G24130, AT5G19240, IGMT3, AT1G74360, SIS, AGP5, CYP71B24, AT4G22530, AT1G51920, CNGC3, PNP-A, AT1G02360, CYP706A1, WRKY33, CHIA, AT1G14730, AT1G65500, AT1G18980, CYP71B23, XBAT34, AT4G12980, CYP79B2, DREB2A,
AT3G12910, NCED3, AT5G28630, KCS12, AT1G51890, KIN1, NAC042, AT1G74460, ABCG40, AT4G33550, COR413-PM1, NIC3, AT3G57010, PR1, IGMT2, LURP1, PMT5, AT5G39020, LTI30, DOX1, HSFA6B, SULTR3;4, AT1G26380, AT3G28540, CRK11,
AT1G55450, CRK14, YLS5, RLP37, CCR2, AT5G47530, AT1G49450, CNGC11, AT1G64380, AT3G57540, AT1G68850, CYP82C3, AT3G29075, MYB7, AT3G25640, AT2G43620, EDA4, HAI1, CAD1, B120, DMP1, LEA7, AFP1, PELPK1, AT1G64710,
CHI, RLP53, LAC7, AT1G66690, MFP1, HSP70, ANK, GPAT5, AACT1, AT3G22600, AT2G37870, scpl28, AT3G22620, EP3, CRK8, AT3G54150, LTI78, ABI2, AT1G65690, TSPO, RWP1, MAPKKK18, FBH3, PLP8, AT1G26420,
AT2G32240, CNI1, AT1G78860, CYP71A13, KCS2, AT5G52750, AT4G20000, ERD10, RD22, CYP81D8, CYP81F2, AT4G01700, GSTU9, ABCG6, AT4G10500, NAC036, RHA1A, RLP34, GSTU12, AT5G18470, BGL2, ATSPS4F, ZAT6, PAD3, AT2G48130,
AT1G68620, CHX17, AT1G17360, AT1G64590, AT4G36610, AT5G12420, RLP46, MYB74, AT1G26410, CYP82F1, WRKY30, HB-12, PELPK2, HB-7, AT1G54540, AT1G35710, AT1G72060, CYP706A2, AT1G19020, BGLU24, MYB51, AT1G78410, ARCK1, CYP71A12, AT1G78850,
AT2G43590, GAD4, GAD3, AT5G62150, GLIP1

Gene set: BLASING_3H-MANNITOL_UP
Induced-3h-mannitol (Table S 6 PubmedID:16299223)
Collection: Literature
